Pathway figure: Isoprenoid-Derived Metabolites and Sugars in the Regulation of Flowering Time: Does Day Length Matter?
Paper: Isoprenoid-Derived Metabolites and Sugars in the Regulation of Flowering Time: Does Day Length Matter?. Katarzyna Gawarecka, et al. Front Plant Sci. 2021;12:765995. PMC8738093, F4

Caption: Regulation of the floral transition by the abscisic acid signaling pathway in different photoperiods in SAM and Leaves. Proteins involved in signaling pathways under SD, LD, or both photoperiods are shown in ovals with a blue, orange, or blue-orange background. The positive regulatory interactions are depicted by blue arrows and negative interactions are depicted by red T-bars. The thick lines represent protein-protein interactions, whereas thin lines indicate transcriptional regulation. Unknown mechanisms are depicted by dotted lines. Protein complexes are depicted as partially overlapping ovals.
